Organism: Homo sapiens

Receptors in cell-cell communication lists:
SUCNR1 (Succinate receptor 1): listed by Pavlicev 2017

Ligand: SDHA
Protein name: Succinate dehydrogenase [ubiquinone] flavoprotein subunit, mitochondrial